Reaction: D-glucuronate + H(+) = beta-D-fructuronic acid
Mass and charge balanced.
Compounds:
- D-glucuronate (MNXM1105765; chebi:58720), C6H9O7, charge -1, SMILES O=C([O-])[C@H]1OC(O)[C@H](O)[C@@H](O)[C@@H]1O
- H(+) (MNXM1; mnx:PROTON), H, charge 1, SMILES [H+]
- beta-D-fructuronic acid (MNXM731183; chebi:47949), C6H10O7, charge 0, SMILES O=C(O)[C@H]1O[C@](O)(CO)[C@@H](O)[C@@H]1O

The same reaction in each source database:
- BiGG: D-Fructuronate = D-Glucuronate
- KEGG: D-Glucuronate <=> D-Fructuronate
- Rhea: D-glucuronate = D-fructuronate
- ModelSEED: Glucuronate = D-Fructuronate
- VMH: D-glucuronate => D-Fructuronate

Names: Glucuronate isomerase (D-glucuronate); D-glucuronate aldose-ketose-isomerase; D-Glucuronate ketol-isomerase; R01482; glucuronate isomerase (D-glucuronate); glucuronate isomerase
EC numbers: 5.3.1.12 (glucuronate isomerase)
Source identifiers: BiGG GUI1, KEGG R01482, Rhea 13049, ModelSEED rxn01080, VMH GUI1
MetaNetX MNXR188185
